MNXR115106: alpha-1,6-mannosyl-glycoprotein 6-beta-N-acetylglucosaminyltransferase

Reaction: UDP (MNXM1102128) + N(4)-{beta-D-GlcNAc-(1->2)-[beta-D-GlcNAc-(1->4)]-alpha-D-Man-(1->3)-[beta-D-GlcNAc-(1->2)-[beta-D-GlcNAc-(1->6)]-alpha-D-Man-(1->6)]-beta-D-Man-(1->4)-beta-D-GlcNAc-(1->4)-beta-D-GlcNAc}-L-Asn residue (MNXM147893) + H(+) (MNXM1) = UDP-N-acetyl-alpha-D-glucosamine (MNXM1104529) + N(4)-{beta-D-GlcNAc-(1->2)-[beta-D-GlcNAc-(1->4)]-alpha-D-Man-(1->3)-[beta-D-GlcNAc-(1->2)-alpha-D-Man-(1->6)]-beta-D-Man-(1->4)-beta-D-GlcNAc-(1->4)-beta-D-GlcNAc}-L-Asn residue (MNXM729025)
Mass and charge balanced.
EC numbers: 2.4.1.155 (alpha-1,6-mannosyl-glycoprotein 6-beta-N-acetylglucosaminyltransferase)

The same reaction in each source database:
- MetaCyc 2.4.1.155-RXN: UDP-N-acetyl-alpha-D-glucosamine + a {beta-D-GlcNAc-(1->2)-[beta-D-GlcNAc-(1->4)]-alpha-D-Man-(1->3)-[beta-D-GlcNAc-(1->2)-alpha-D-Man-(1->6)]-beta-D-Man-(1->4)-beta-D-GlcNAc-(1->4)-beta-D-GlcNAc}-N-Asn-[protein] => a {beta-D-GlcNAc-(1->2)-[beta-D-GlcNAc-(1->4)]-alpha-D-Man-(1->3)-[beta-D-GlcNAc-(1->2)-[beta-D-GlcNAc-(1->6)]-alpha-D-Man-(1->6)]-beta-D-Man-(1->4)-beta-D-GlcNAc-(1->4)-beta-D-GlcNAc}-N-Asn-[protein] + H+ + UDP
- ModelSEED rxn44302: UDP-N-acetylglucosamine + 24-2-N-linked-Glycan = UDP + 24-26-N-linked-Glycan
